Organism: Mus musculus
Source: MouseCyc (gene list; steps from MetaCyc)

Reactions in order:
1. GMP + H2O => guanosine + phosphate (EC 3.1.3.5)
2. guanosine + H2O => D-ribofuranose + guanine (EC 3.2.2.1)
3. H+ + H2O + guanine => xanthine + ammonium (EC 3.5.4.3)
4. xanthine + NAD+ + H2O <=> urate + NADH + H+ (EC 1.17.1.4)
5. H+ + H2O + guanosine => ammonium + xanthosine (EC 3.5.4.15)
   follows step 1
6. xanthosine + H2O => D-ribofuranose + xanthine (EC 3.2.2.1)
7. H+ + AMP + H2O => IMP + ammonium (EC 3.5.4.17, 3.5.4.6)
8. IMP + H2O + NAD+ <=> XMP + NADH + H+ (EC 1.1.1.205)
9. XMP + H2O => xanthosine + phosphate (EC 3.1.3.5)
10. IMP + H2O => inosine + phosphate (EC 3.1.3.99, 3.1.3.5)
   follows step 7
11. inosine + H2O => D-ribofuranose + hypoxanthine (EC 3.2.2.2)
12. hypoxanthine + NAD+ + H2O => xanthine + NADH + H+ (EC 1.17.1.4)

Genes (19): Ampd2, Ampd1, Ampd3, Impdh1, Impdh2, Gda, Nt5c3b, Nt5dc3, Nt5dc1, Nt5c1a, Nt5m, Nt5c, Entpd3, Nt5c2, Nt5dc2, Nt5c1b, Nt5e, Nt5c3, Xdh

This is the pathway purine degradation I (aerobic)

Identifier: PWY-5044
Synonyms: purine nucleotide catabolism (aerobic)
Pathway class: Purine Nucleotide Degradation
Part of: superpathway of purines degradation in plants
Sub-pathways: superpathway of guanosine nucleotides degradation (plants); adenosine nucleotides degradation I
Linked pathways: urate -> urate conversion to allantoin I
Expected taxonomic range: Embryophyta
References: PMID 9414545, 14726515, 14725335

Summary (from the reference record of this pathway):
In most plants, purine nucleotides are completely degraded to CO2 and ammonia via the ureides (S)-(+)-allantoin and allantoate. This degradation proceeds via the intermediates xanthine and urate.

The initial step of AMP degradation is the conversion of AMP to IMP, which is converted to xanthine in two alternative routes, via xanthosine or hypoxanthine. The initial step of GMP degradation is the conversion of GMP to guanosine, which is also degraded to xanthine in two ways, via guanine or xanthosine.

Studies in tea leaves and cultured Catharanthus roseus cells showed that guanosine deaminase activity was much higher than that of guanine deaminase [Ashihara97]. It indicates the degradation pathway of GMP via xanthosine is likely to be the major route. Xanthine is then converted to urate by xanthine dehydrogenase [PMID 14726515].

The product of this pathway, urate, is converted to to (S)-(+)-allantoin as described in urate degradation to allantoin I.

The plant pathway is very similar to that found in mammals. However, mammals do not have the enzyme guanosine deaminase (EC 3.5.4.15) [PMID 14725335] (see purine nucleotides degradation II (aerobic)).
